A drug

Properties:
* Formula: C17H27N3O4S
* Exact mass: 369.1722
* Mol weight: 369.48

Efficacy:
* Antipsychotic, Dopamine receptor antagonist

Targets:
* DRD2
* DRD3

Pathways of the targets:
* Neuroactive ligand-receptor interaction (hsa04080)
* Dopaminergic synapse (hsa04728)

Class:
* Neuropsychiatric agent
* DG03200  Antipsychotic agent
* DG01941  Benzamide antipsychotic

The drug described above: Amisulpride (INN)
KEGG drug D07310
Also called: Barhemsys (TN); Deniban (TN); Solian (TN)

Classification:
* Anatomical Therapeutic Chemical (ATC) classification > N NERVOUS SYSTEM > N05 PSYCHOLEPTICS > N05A ANTIPSYCHOTICS > N05AL Benzamides > N05AL05 Amisulpride
* USP drug classification > Antiemetics > Antiemetics, Other > Amisulpride
* Drug groups > Neuropsychiatric agent > DG03200  Antipsychotic agent > DG01941  Benzamide antipsychotic
* Target-based classification of drugs > G Protein-coupled receptors > Rhodopsin family > Dopamine > DRD2
* Target-based classification of drugs > G Protein-coupled receptors > Rhodopsin family > Dopamine > DRD3
* New drug approvals in the USA [br08319.html] > New molecular entities and new therapeutic biological products
* New drug approvals in the USA, Europe and Japan [br08328.html] > Approval dates by FDA, EMA and PMDA

Comment:
* Benzamide derivative
* ATC code: N05AL05
* Product: D07310<US>

Cross-references:
* CAS: 71675-85-9
* PubChem: 51091647
* LigandBox: D07310
* NIKKAJI: J18.603A
